galactonate dehydratase
EC 4.2.1.6
Class: Lyases > Carbon-oxygen lyases > Hydro-lyases
Systematic name: D-galactonate hydro-lyase (2-dehydro-3-deoxy-D-galactonate-forming)
Also called: D-galactonate dehydrase; D-galactonate dehydratase; D-galactonate hydro-lyase

[Reaction]
  D-galactonate = 2-dehydro-3-deoxy-D-galactonate + H2O

[Reactions in KEGG]
  D-Galactonate <=> 2-Dehydro-3-deoxy-D-galactonate + H2O (R03033)

[Substrates]
  D-galactonate

[Products]
  2-dehydro-3-deoxy-D-galactonate; H2O

[Pathways]
  Galactose metabolism (map00052)
  Metabolic pathways (map01100)
  Microbial metabolism in diverse environments (map01120)

[Comment]
  The enzyme shows no activity with D-gluconate [2]. cf. EC 4.2.1.140, gluconate/galactonate dehydratase.

[Orthologs]
  galactonate dehydratase (dgoD, K01684): E. coli dgoD

[History]
  EC 4.2.1.6 created 1961

[References]
  DE LEY J and DOUDOROFF M. The metabolism of D-galactose in Pseudomonas saccharophila. J Biol Chem 227:745-57 (1957) PMID:13462997
  Donald A et al. D-Galactonate dehydrase. Purification and properties. J Biol Chem 254:2132-7 (1979) PMID:422572
